Zur regulon
Teredinibacter turnerae T7901, RegPrecise 3

Biological process: Zinc homeostasis
Effector: Zinc ion, (Zn2+)
Regulator family: FUR
Regulator locus tag: TERTU_3389, TERTU_0053
Regulog: Zur - Oceanospirillales/Alteromonadales
Regulator type: Transcription factor
Regulation mode: repressor
Size: 6 genes in 3 operons
Method: comparative genomics reconstruction; positions are relative to the first gene's start codon

Regulated operons:
- znuA. Site: GTTATGTTATCATATAACGTTTA at -67 (score 6.1). Genes: znuA (TERTU_0054): Zinc ABC transporter, periplasmic-binding protein ZnuA.
- zur-znuC-znuB. Site: TAAACGTTATATGATAACATAAC at -51 (score 6). Genes: zur (TERTU_0053): Zinc uptake regulation protein ZUR; znuC (TERTU_0052): Zinc ABC transporter, ATP-binding protein ZnuC; znuB (TERTU_0051): Zinc ABC transporter, inner membrane permease protein ZnuB.
- yciC-PF08856. Sites: ATAATGATATGGTATATCATAAC at -119 (score 5.5); GATATGGTATATCATAACGTTAC at -114 (score 6). Genes: yciC (TERTU_2263): Putative metal chaperone, GTPase of COG0523 family; PF08856 (TERTU_2264): hypothetical protein.
